MICALL2: innate immunity interactions
Curated in InnateDB. Organism: Homo sapiens.

MICALL2 interacts with ACTN1 (physical association). two hybrid, PMID 25416956
MICALL2 interacts with ACTN2 (physical association). two hybrid, PMID 25416956